MNXR173387: 1-O-Galloyl-beta-D-glucose:1,2,3,6-tetrakis-O-galloyl-beta-D-glucose 4-O-galloyltransferase

Reaction: beta-D-glucose + H(+) + 1,2,3,4,6-pentakis-O-galloyl-beta-D-glucose = 1,2,3,6-tetrakis-O-galloyl-beta-D-glucose + 1-O-galloyl-beta-D-glucose
Mass and charge balanced.
Compounds:
- beta-D-glucose (MNXM1364060; chebi:15903), C6H12O6, charge 0, SMILES OC[C@H]1O[C@@H](O)[C@H](O)[C@@H](O)[C@@H]1O
- H(+) (MNXM1; mnx:PROTON), H, charge 1, SMILES [H+]
- 1,2,3,4,6-pentakis-O-galloyl-beta-D-glucose (MNXM2901; chebi:145902), C41H31O26, charge -1, SMILES O=C(OC[C@H]1O[C@@H](OC(=O)C2=CC(O)=C([O-])C(O)=C2)[C@H](OC(=O)C2=CC(O)=C(O)C(O)=C2)[C@@H](OC(=O)C2=CC(O)=C(O)C(O)=C2)[C@@H]1OC(=O)C1=CC(O)=C(O)C(O)=C1)C1=CC(O)=C(O)C(O)=C1
- 1,2,3,6-tetrakis-O-galloyl-beta-D-glucose (MNXM3772; chebi:17527), C34H28O22, charge 0, SMILES O=C(OC[C@H]1O[C@@H](OC(=O)C2=CC(O)=C(O)C(O)=C2)[C@H](OC(=O)C2=CC(O)=C(O)C(O)=C2)[C@@H](OC(=O)C2=CC(O)=C(O)C(O)=C2)[C@@H]1O)C1=CC(O)=C(O)C(O)=C1
- 1-O-galloyl-beta-D-glucose (MNXM726679; chebi:15834), C13H16O10, charge 0, SMILES O=C(O[C@@H]1O[C@H](CO)[C@@H](O)[C@H](O)[C@H]1O)C1=CC(O)=C(O)C(O)=C1
EC numbers: 2.3.1.143 (beta-glucogallin--tetrakisgalloylglucose O-galloyltransferase)

The same reaction in each source database:
- ModelSEED rxn15471 (1-O-Galloyl-beta-D-glucose:1,2,3,6-tetrakis-O-galloyl-beta-D-glucose 4-O-galloyltransferase; 1-O-galloyl-beta-D-glucose:1,2,3,6-tetrakis-O-galloyl-beta-D-glucose 4-O-galloyltransferase; R04498; beta-glucogallin-tetragalloylglucose 4-galloyltransferase; beta-glucogallin-tetrakisgalloylglucose O-galloyltransferase; beta-glucogallin:1,2,3,6-tetra-O-galloyl-beta-D-glucose 4-O-galloyltransferase; beta-glucogallin:1,2,3,6-tetra-O-galloylglucose 4-O-galloyltransferase): beta-Glucogallin + 1,2,3,6-Tetrakis-O-galloyl-beta-D-glucose = H+ + beta-D-Glucose + Pentagalloyl-beta-D-glucose
